Candidate Homo sapiens genes, from OCR of the figure and alias matching: MIR1236, AFP, PTEN

Caption: miR-1236 down-regulates alpha-fetoprotein, thus causing PTEN accumulation, which inhibits the PI3K/Akt pathway and malignant phenotypes including proliferation, migration/invasion and vasculogenic mimicry.
Paper: miR-1236 down-regulates alpha-fetoprotein, thus causing PTEN accumulation, which inhibits the PI3K/Akt pathway and malignant phenotype in hepatoma cells. Rui Gao, et al. Oncotarget. 2015 Mar 20;6(8):6014-6028. PMC4467418, F7
Pathway figure: miR-1236 down-regulates alpha-fetoprotein, thus causing PTEN accumulation, which inhibits the PI3K/Akt pathway and malignant phenotype in hepatoma cells
